N-caffeoyltyramine
Mus musculus, Comparative Toxicogenomics Database, MeSH C481438

N-caffeoyltyramine results in decreased expression of protein:
- Selp (PMID 17319684)
